CL 387785
Mus musculus, Comparative Toxicogenomics Database, MeSH C118029

Effects on cell and tissue processes:
- CL 387785 results in increased positive regulation of cell death, in Mammary Glands, Animal, Cells, Cultured (PMID 25330770)
